MNXR160296: Phosphatidate phosphatase (16:0/18:0)

Reaction: 1,2-Diacyl-sn-glycerol(16:0/18:0) + phosphate = 1-hexadecanoyl-2-octadecanoyl-sn-glycerol-3-phosphate + H2O
Not balanced or not checked.
Compounds:
- 1,2-Diacyl-sn-glycerol(16:0/18:0) (MNXM1091512; biggM:12dgr160180)
- phosphate (MNXM9; chebi:43474), HO4P, charge -2, SMILES [H]OP(=O)([O-])[O-]
- 1-hexadecanoyl-2-octadecanoyl-sn-glycerol-3-phosphate (MNXM1093526; biggM:pa160180)
- H2O (WATER; mnx:WATER), H2O, charge 0, SMILES [H]O[H]

The same reaction in each source database:
- BiGG PAPA_PALM_STC_c (Phosphatidate phosphatase (16:0/18:0)): Phosphate + 1,2-Diacyl-sn-glycerol(16:0/18:0) = H2O H2O + 1-hexadecanoyl-2-octadecanoyl-sn-glycerol-3-phosphate
